MNXR116723: N-hydroxyornithine acetyltransferase

Reaction: acetyl-CoA + N(5)-hydroxy-L-ornithine = N5-acetyl-N5-hydroxy-L-ornithine + CoA
Mass and charge balanced.
Compounds:
- acetyl-CoA (MNXM1104266; chebi:57288), C23H34N7O17P3S, charge -4, SMILES CC(=O)SCCNC(=O)CCNC(=O)[C@H](O)C(C)(C)COP(=O)([O-])OP(=O)([O-])OC[C@H]1O[C@@H](N2C=NC3=C2N=CN=C3N)[C@H](O)[C@@H]1OP(=O)([O-])[O-]
- N(5)-hydroxy-L-ornithine (MNXM6354; chebi:78275), C5H12N2O3, charge 0, SMILES [NH3+][C@@H](CCCNO)C(=O)[O-]
- N5-acetyl-N5-hydroxy-L-ornithine (MNXM19786; metacycM:CPD-12101), C7H14N2O4, charge 0, SMILES CC(=O)N(O)CCC[C@H]([NH3+])C(=O)[O-]
- CoA (MNXM727276; chebi:57287), C21H32N7O16P3S, charge -4, SMILES CC(C)(COP(=O)([O-])OP(=O)([O-])OC[C@H]1O[C@@H](N2C=NC3=C2N=CN=C3N)[C@H](O)[C@@H]1OP(=O)([O-])[O-])[C@@H](O)C(=O)NCCC(=O)NCCS
EC numbers: 2.3.1

The same reaction in each source database:
- MetaCyc RXN-11130: N5-hydroxy-L-ornithine + acetyl-CoA => N5-acetyl-N5-hydroxy-L-ornithine + coenzyme A
- ModelSEED rxn21421 (N-hydroxyornithine acetyltransferase; RXN-11130.c): Acetyl-CoA + N5-hydroxy-L-ornithine = CoA + N5-acetyl-N5-hydroxy-L-ornithine
